Organism: Homo sapiens
Source: HGNC, mainclass

Members (5):
1. LIN37, LIN52, LIN54, LIN9, RBBP4

Category: MuvB complex subunits